One subsystem of OptFlux repository model iBif452, a genome-scale metabolic model of an organism that the file does not name: 1 reaction.

Boundary reactions, boundary, both ways: D-Xylose_C5H10O5.

Subsystem: D-xylose/Exchange